anthocyanin biosynthesis (delphinidin 3-O-glucoside)

3 reactions in ModelSEED biochemistry, ordered through shared intermediates.

1. leucocyanidin,2-oxoglutarate:oxygen oxidoreductase (rxn03412): O2 + 2-Oxoglutarate + Leucodelphinidin => 2 H2O + CO2 + Succinate + H+ + Ephdine. EC 1.14.11.-, 1.14.11.19
2. UDP-glucose:anthocyanidin 3-O-D-glucosyltransferase (rxn04391): UDP-glucose + Ephdine <=> UDP + Mirtillin. EC 2.4.1.115
3. RXN-7815.c (rxn24461): Ephdine + UDP-GLUCOSE <=> UDP + Mirtillin. EC 2.4.1.115

Classes: Anthocyanin Biosynthesis; Flavonoid Biosynthesis; Phenylpropanoid Derivative Biosynthesis; Secondary Metabolite Biosynthesis